4alpha-(Hydroxymethyl)ergosta-7,24(24(1))-dien-3beta-ol
KEGG compound C22117

## Properties
  Formula: C29H48O2
  Exact mass: 428.3654
  Mol weight: 428.69

## Reactions
  24-Methylenelophenol + 2 Ferrocytochrome b5 + Oxygen + 2 H+ <=> 4alpha-(Hydroxymethyl)ergosta-7,24(24(1))-dien-3beta-ol + 2 Ferricytochrome b5 + H2O (R12372, EC 1.14.18.11)
  4alpha-(Hydroxymethyl)ergosta-7,24(24(1))-dien-3beta-ol + 2 Ferrocytochrome b5 + Oxygen + 2 H+ <=> 4alpha-Formylergosta-7,24(24(1))-dien-3beta-ol + 2 Ferricytochrome b5 + 2 H2O (R12373, EC 1.14.18.11)

## Cross-references
  PubChem: 405226309
